Target: ZSWIM8
Organism: Homo sapiens
Identifier: A7E2V4
Protein name: Zinc finger SWIM domain-containing protein 8

Regulation collected from pathway and interaction resources:
- hsa-miR-7-5p targets the mRNA of ZSWIM8 [miRTarBase; PMID 33184234]
- Binding partners, no direction known: ATN1 [HPRD, SPIKE; PMID 16713569, 17145710]; ATXN1 [HPRD, SPIKE; PMID 16713569, 17145710]

Intercellular roles and location: intracellular